MNXR194010: reaction in the MetaNetX namespace

Reaction: PMF (MNXM01) [side 1] + alpha-D-Par-(1->3)-alpha-D-Man-(1->4)-alpha-L-Rha-(1->3)-alpha-D-Gal-PP-Und (MNXM1132497) [side 2] = PMF (MNXM01) [side 2] + alpha-D-Par-(1->3)-alpha-D-Man-(1->4)-alpha-L-Rha-(1->3)-alpha-D-Gal-PP-Und (MNXM1132497) [side 1]
Mass and charge balanced. Transport between compartments.
EC numbers: 7.5.99.a

The same reaction in each source database:
- MetaCyc TRANS-RXN-430: alpha-D-Par-(1->3)-alpha-D-Man-(1->4)-alpha-L-Rha-(1->3)-alpha-D-Gal-PP-Und [inside] + H+ [outside] => alpha-D-Par-(1->3)-alpha-D-Man-(1->4)-alpha-L-Rha-(1->3)-alpha-D-Gal-PP-Und [outside] + H+ [inside]
